Regulated entity: AGRN
Type: protein
Organism: Homo sapiens
Identifier: O00468
Protein name: Agrin

Curated causal relations that act on it:
- FUS (RNA-binding protein FUS) represses the expression of AGRN by post transcriptional regulation (indirect).
  Evidence (PMID 28515487; Mus musculus): This conclusion is also supported by the analysis of alternative splicing events in hFUS+/+; Smn+/− mice. As shown in Fig. 6b, the splicing of Dusp22, Mphosph9, Adarb1, hnRNP A2/B1, Gria4, Vps16, Atxn2 and Agrin, which are significantly affected in hFUS+/+ mice, is not further modified by SMN decrease